DEFB127 (Homo sapiens): relations recorded in Comparative Toxicogenomics Database

DEFB127 is affected by aflatoxin B1 [PMID 27153756]; paracetamol [PMID 26690555]; silicon dioxide [PMID 23806026].